# IL37
Organism: Homo sapiens
Protein name: Interleukin-37

Receptors in cell-cell communication lists:
IL18R1+SIGIRR: listed by CellPhoneDB (via LIANA), CellPhoneDB v5, ICELLNET (via LIANA), ICELLNET v2, LIANA consensus, OmniPath ligrecextra; Signaling by Interleukin; ligand-receptor; Cytokine: IL1 family; PMID 20959797, 24332029, 25729923
IL18R1 (Interleukin-18 receptor 1): listed by ConnectomeDB2025, Guide to Pharmacology (via LIANA), NicheNet v2, OmniPath ligrecextra, Qiao 2014; stimulation; PMID 25729923, 12096920, 25654981
IL18R1+IL18RAP: listed by CellChatDB (via LIANA), CellChatDB v2, LIANA consensus, OmniPath ligrecextra; IL1 signalling; secreted signaling; KEGG: hsa04060
IL1RAPL1 (Interleukin-1 receptor accessory protein-like 1): listed by CellPhoneDB (via LIANA), CellTalkDB, LIANA consensus, NicheNet v2; PMID 25654981
SIGIRR (Single Ig IL-1-related receptor): listed by Cellinker (via LIANA), ConnectomeDB2025, NicheNet v2; PMID 25729923
IL18RAP (Interleukin-18 receptor accessory protein): listed by Guide to Pharmacology (via LIANA), OmniPath ligrecextra; stimulation